6-Lactoyl-5,6,7,8-tetrahydropterin (cpd02608) in ModelSEED biochemistry

formula C9H13N5O3, charge 0, mass 239.0; SMILES C[C@H](O)C(=O)[C@H]1CNc2[nH]c(=N)[nH]c(=O)c2N1; InChIKey HKCYZTKHPLJZDR-IUYQGCFVSA-N

Synonyms: (6R)-6-lactoyl-5,6,7,8-tetrahydropterin

KEGG C04244; MetaCyc 6-LACTOYL-5678-TETRAHYDROPTERIN

Formed in:
- NADP + Tetrahydrobiopterin <=> NADPH + H+ + 6-Lactoyl-5,6,7,8-tetrahydropterin (rxn01324, EC 1.1.1.153)
- NADP + (6S)-5,6,7,8-tetrahydrobiopterin <=> NADPH + H+ + 6-Lactoyl-5,6,7,8-tetrahydropterin (rxn23479, EC 1.1.1.325)
Consumed in:
- NADP + 6-Lactoyl-5,6,7,8-tetrahydropterin <=> NADPH + H+ + 6-Pyruvoyltetrahydropterin (rxn02985, EC 1.1.1.153, 1.1.1.220)